Transport systems of one family in the Transporter Classification Database (P-P-bond-hydrolysis-driven transporters).

Septum DNA translocation pore protein SpoIIIE. SpoIIIE forms DNA-conducting channels across the two lipid bilayers of the septum (Burton et al., 2007). The dynamic assembly of SpoIIIE mediates septal membrane fission during Bacillus subtilis sporulation (Fleming et al., 2010). Directionality of DNA pumping is probably a result of asymmetic chromosomal distrbution of SpoIIIE Recognition Sequences in the DNA. Since SpoIIIE can strip proteins off the chromosome during translocation, SpoIIIE may interact with the DNA beyond it's binding sites (Higgins and Dworkin 2012).
  Example: SpoIIIE of Bacillus subtilis [Bacteria]
  Substrates: deoxyribonucleic acid
  Protein: spoIIIE (P21458) - DNA translocase SpoIIIE - Bacillus subtilis (strain 168) - 4 TMS - Cell membrane / Multi-pass membrane protein
  PMIDs: 3129532, 2507870, 9384377, 19383706, 8160014, 10588743, 11062134, 11778051

Cell division protein, FtsK. FtsK lacking its integral membrane domain catalyzes fully efficient chromosome dimer resolution (Dubarry and Barre, 2010). Its topology has been examined (Berezuk et al. 2014).
  Example: FtsK of E. coli [Bacteria]
  Substrates: deoxyribonucleic acid
  Protein: ftsK (P46889) - DNA translocase FtsK - Escherichia coli (strain K12) - 4 TMS - Cell inner membrane / Multi-pass membrane protein / Cytoplasmic side
  Structures: 2IUS, 2J5P
  PMIDs: 7592387, 8905232, 9278503, 16738553, 10922461, 11703663, 11948172, 11832210, 15919996, 16916635, 17057717

SpoIIIE/FtsK homologue of 948 aas
  Example: FtsK homologue of Leptospira interrogans [Spirochaetes]
  Substrates: deoxyribonucleic acid
  Protein: K8ITE0 - Putative stage III sporulation protein E - Leptospira interrogans serovar Bataviae str. L1111 - 4 TMS

Cell division DNA translocase, FtsK of 917 aas and 4 TMSs (Bush et al. 2015).
  Example: FtsK of Streptomyces coelicolor
  Substrates: deoxyribonucleic acid
  Protein: ftsK (O86810) - DNA translocase FtsK - Streptomyces coelicolor (strain ATCC BAA-471 / A3(2) / M145) - 4 TMS - Cell membrane / Multi-pass membrane protein

DNA translocase, SftA (YtpS; YtpT) of 952 aas. Required for the accurate completion of chromosome partitioning, in part by promoting efficient resolution of chromosome dimers, before the formation of the division septum. Binds to DNA in a non-specific manner. Shows ATPase activity. Not required for cytokinesis (Biller and Burkholder 2009; Kaimer et al. 2009).
  Example: SftA of Bacillus subtilis
  Substrates: deoxyribonucleic acid
  Protein: sftA (C0SP86) - DNA translocase SftA - Bacillus subtilis (strain 168) - Cytoplasm

The major protein required for plasmid transfer, TraBacteriaTra of Streptomyces lividans
  Substrates: deoxyribonucleic acid
  Protein: tra (P22409) - Protein Tra - Streptomyces lividans - 2 TMS - Cell membrane / Multi-pass membrane protein
  PMIDs: 3170481

The DNA-binding translocating ATPase, TraB (translocates unprocessed plasmid DNA at the hyphal tip in a conjugation-like process) (Reuther et al, 2006). Bacteria TraB of plasmid pSG5 of Streptomyces ghanaensis (O70031)
  Substrates: deoxyribonucleic acid
  Protein: O70031 - TraB - Streptomyces ghanaensis - 3 TMS - Cell junction / Multi-pass membrane protein
  PMIDs: 7597106

The DNA-binding translocating ATPase, TraB (translocates unprocessed plasmid DNA at the hyphal tip in a conjugation-like process) (Reuther et al, 2006). BacteriaTraB of plasmid pSV of Streptomyces ghanaensis (Q3LAJ2)
  Substrates: deoxyribonucleic acid
  Protein: Q3LAJ2 - TraB protein - Streptomyces venezuelae - 3 TMS - Cell junction / Multi-pass membrane protein
  PMIDs: 16439019

Name of this entry: The Septal DNA Translocator (S-DNA-T) Family (TC 3.A.12).